Gnai2 (MGI:MGI:95772)
GO-CAM causal activity model. Organism: Mus musculus.

Annotated activities:
- Gnai2 has GTP binding [PMID 3092218]
- Gnai2 acts causally upstream of or within G protein-coupled acetylcholine receptor signaling pathway [PMID 11299198]
- Gnai2 acts causally upstream of or within adenylate cyclase-inhibiting G protein-coupled receptor signaling pathway [PMID 3092218]
- Gnai2 acts causally upstream of or within cell population proliferation [PMID 14712229]
- Gnai2 acts causally upstream of or within not regulation of heart contraction [PMID 11158953]
- Gnai2 has protein binding; input Ptger3 [PMID 8076637]
Other statements:
- Gnai2 (located in cell body) [PMID 11685543]
- Gnai2 (located in dendrite) [PMID 11685543]